# 4-Hydroxy-2',3,3',4',6'-pentachlorobiphenyl
KEGG compound C14378
Also called: 2',3,3',4',6'-Pentachloro-4-biphenylol

Properties
  Formula: C12H5Cl5O
  Exact mass: 339.8783
  Mol weight: 342.4325

Cross-references
  PubChem: 17395378
  NIKKAJI: J855.490K
